Pathway figure: Active site-directed proteomic probes for adenylation domains in nonribosomal peptide synthetases
Paper: PMC4795001
